6 reactions in ModelSEED biochemistry, ordered through shared intermediates.

1. rxn28223 | RXN-13442.c | H+ + Malonyl-CoA + eicosapentaenoyl CoA <=> CoA + CO2 + 3-oxo-docosapentaenoyl-CoA
2. rxn28224 | RXN-13443.c | H+ + NADH-P-OR-NOP + 3-oxo-docosapentaenoyl-CoA <=> NAD-P-OR-NOP + 3-hydroxy-docosapentaenoyl-CoA | EC 1.1.1.100
3. rxn28227 | RXN-13444.c | 3-hydroxy-docosapentaenoyl-CoA <=> H2O + docosapentaenoyl-2-enoyl-CoA | EC 4.2.1.-; dG'0 0.6 +/- 0.4 kcal/mol (eQuilibrator)
4. rxn46338 | unnamed reaction | Donor-H2 + docosapentaenoyl-2-enoyl-CoA <=> (7Z,10Z,13Z,16Z,19Z)-Docosapentaenoyl-CoA + Acceptor
5. rxn44333 | unnamed reaction | O2 + 2 H+ + (7Z,10Z,13Z,16Z,19Z)-Docosapentaenoyl-CoA + 2 FERROCYTOCHROME-B5 <=> 2 H2O + (4Z,7Z,10Z,13Z,16Z,19Z)-Docosahexaenoyl-CoA + 2 FERRICYTOCHROME-B5
6. rxn41987 | unnamed reaction | H+ + RH + (4Z,7Z,10Z,13Z,16Z,19Z)-Docosahexaenoyl-CoA <=> CoA + CPD-17355

Name of this MetaCyc pathway: docosahexaenoate biosynthesis IV (4-desaturase, mammals)
Classes: Docosahexaenoate Biosynthesis; Polyunsaturated Fatty Acid Biosynthesis; Unsaturated Fatty Acid Biosynthesis; Fatty Acid Biosynthesis; Fatty Acid and Lipid Biosynthesis